TRAF3IP2: innate immunity interactions
Curated in InnateDB. Organism: Homo sapiens.

CEBPB interacts with TRAF3IP2 (physical association; TRAF3IP2 dna). electrophoretic mobility supershift assay, epithelial cell of lung, lung adenocarcinoma cell line, PMID 12759449; unspecified method, PMID 12759449
Complex of 3 interactors (physical association). anti bait coimmunoprecipitation, epithelial cell, cervical cancer cell line, PMID 17277779
Complex of 3 interactors (physical association). anti bait coimmunoprecipitation, lymphocyte, B-lymphoblastoid cell line, PMID 15485634
Complex of 3 interactors (physical association). anti tag coimmunoprecipitation, epithelial cell, cervical cancer cell line, PMID 17277779; anti bait coimmunoprecipitation, epithelial cell, cervical cancer cell line, PMID 17277779
Complex of 4 interactors (physical association). anti bait coimmunoprecipitation, lymphocyte, B-lymphoblastoid cell line, PMID 15485634
IL17RA interacts with TRAF3IP2 (physical association). anti bait coimmunoprecipitation, epithelial cell of lung, lung adenocarcinoma cell line, PMID 17035243; anti tag coimmunoprecipitation, epithelial cell, cervical cancer cell line, PMID 17277779; anti bait coimmunoprecipitation, epithelial cell of lung, lung adenocarcinoma cell line, PMID 17277779; affinity chromatography technology, PMID 17277779; affinity chromatography technology, PMID 25202827
IRF1 interacts with TRAF3IP2 (physical association; TRAF3IP2 dna). electrophoretic mobility supershift assay, epithelial cell of lung, lung adenocarcinoma cell line, PMID 12759449; unspecified method, PMID 12759449
MAP3K7 physically interacts with TRAF3IP2 (physical interaction). anti tag coimmunoprecipitation, kidney cell line, PMID 12089335
TNFRSF13C interacts with TRAF3IP2 (physical association). anti bait coimmunoprecipitation, splenocyte, PMID 15485634; affinity chromatography technology, PMID 15485634
TRAF1 physically interacts with TRAF3IP2 (physical interaction). anti tag coimmunoprecipitation, kidney cell line, PMID 12089335
Ubiquitination reaction involving TRAF6 and TRAF3IP2 (ubiquitination reaction; TRAF3IP2 as enzyme, TRAF6 as enzyme target). enzymatic study, PMID 19825828